Curated chemical-gene interactions, Comparative Toxicogenomics Database
Organism: Danio rerio

The compound results in decreased expression of mRNA:
- gclc, gclm, hmox1a, nfe2l2a (PMID 29906474)
- TH1 (PMID 31905670)

The compound results in decreased activity of protein:
- cat (PMID 29906474)

Interactions in context:
- acteoside inhibits the reaction [the compound results in decreased activity of CAT protein] (PMID 29906474)
- Nomifensine inhibits the reaction [the compound results in decreased activity of CAT protein] (PMID 29906474)
- acteoside inhibits the reaction [the compound results in decreased expression of GCLC mRNA] (PMID 29906474)
- Nomifensine inhibits the reaction [the compound results in decreased expression of GCLC mRNA] (PMID 29906474)
- acteoside inhibits the reaction [the compound results in decreased expression of GCLM mRNA] (PMID 29906474)
- Nomifensine inhibits the reaction [the compound results in decreased expression of GCLM mRNA] (PMID 29906474)
- [acteoside co-treated with the compound] results in increased expression of HMOX1 mRNA (PMID 29906474)
- acteoside inhibits the reaction [the compound results in decreased expression of HMOX1 mRNA] (PMID 29906474)
- Nomifensine inhibits the reaction [the compound results in decreased expression of HMOX1 mRNA] (PMID 29906474)
- acteoside inhibits the reaction [the compound results in decreased expression of NFE2L2A mRNA] (PMID 29906474)
- Nomifensine inhibits the reaction [the compound results in decreased expression of NFE2L2A mRNA] (PMID 29906474)

Effects on cell and tissue processes:
- acteoside inhibits the reaction [the compound results in increased cell death], in Diencephalon, Dopaminergic Neurons (PMID 29906474)
- Nomifensine inhibits the reaction [the compound results in increased cell death], in Diencephalon, Dopaminergic Neurons (PMID 29906474)
- the compound results in increased cell death, in Diencephalon, Dopaminergic Neurons (PMID 29906474)
- acteoside affects the reaction [the compound results in decreased glutathione peroxidase activity] (PMID 29906474)
- Nomifensine inhibits the reaction [the compound results in decreased glutathione peroxidase activity] (PMID 29906474)
- the compound results in decreased glutathione peroxidase activity (PMID 29906474)
- the compound affects heart development, in Heart (PMID 31905670)
- acteoside inhibits the reaction [the compound results in increased lipid catabolic process] (PMID 29906474)
- Nomifensine inhibits the reaction [the compound results in increased lipid catabolic process] (PMID 29906474)
- the compound results in increased lipid catabolic process (PMID 29906474)
- acteoside inhibits the reaction [the compound results in decreased locomotion involved in locomotory behavior] (PMID 29906474)
- Nomifensine inhibits the reaction [the compound results in decreased locomotion involved in locomotory behavior] (PMID 29906474)
- the compound results in decreased locomotion involved in locomotory behavior (PMID 29906474)
- the compound results in increased neuron death, in Diencephalon, Dopaminergic Neurons (PMID 31905670)
- acteoside inhibits the reaction [the compound results in decreased superoxide dismutase activity] (PMID 29906474)
- Nomifensine inhibits the reaction [the compound results in decreased superoxide dismutase activity] (PMID 29906474)
- the compound results in decreased superoxide dismutase activity (PMID 29906474)
- acteoside inhibits the reaction [the compound results in decreased swimming behavior] (PMID 29906474)
- Nomifensine inhibits the reaction [the compound results in decreased swimming behavior] (PMID 29906474)
- the compound results in decreased swimming behavior (PMID 29906474)

Compound: Oxidopamine (MeSH D016627)
